Compound: Clavamycin F
KEGG compound C17395

Properties
- Formula: C15H24N4O7
- Exact mass: 372.1645
- Mol weight: 372.3737

Cross-references
- PubChem: 96023748
- ChEBI: 81058
- NIKKAJI: J41.472G
